OptFlux repository model iMA871: Proline biosynthesis
Organism: an organism that the file does not name
6 reactions and 9 genes.

1. 1-pyrroline-5-carboxylate dehydrogenase, EC 1.5.1.12
   NADH_C21H29N7O14P2 + L-Glutamate_C5H9NO4 => 2 H2O_H2O + L-Glutamate 5-semialdehyde_C5H9NO3 + NAD(+)_C21H27N7O14P2  (cytoplasm)
   Genes: (g52149 or g181275) or g208879

2. Non enzymatic reaction
   L-Glutamate 5-semialdehyde_C5H9NO3 <=> H2O_H2O + (S)-1-Pyrroline-5-carboxylate_C5H7NO2  (cytoplasm)

3. Pyrroline-5-carboxylate reductase, EC 1.5.1.2
   (S)-1-Pyrroline-5-carboxylate_C5H7NO2 + NADPH_C21H30N7O17P3 <=> NADP(+)_C21H28N7O17P3 + L-Proline_C5H9NO2  (cytoplasm)
   Genes: (g136532 or g36398) or g57044

4. Non enzymatic reaction
   L-Glutamate 5-semialdehyde_C5H9NO3 <=> (S)-1-Pyrroline-5-carboxylate_C5H7NO2  (mitochondria)

5. Gamma-glutamyl kinase, glutamate kinase, EC 2.7.2.11
   L-Glutamate_C5H9NO4 + ATP_C10H16N5O13P3 => alpha-D-Glutamyl phosphate + ADP_C10H15N5O10P2  (cytoplasm)
   Genes: g124391

6. Proline dehydrogenase, EC 1.5.99.8
   NAD(+)_C21H27N7O14P2 + L-Proline_C5H9NO2 => NADH_C21H29N7O14P2 + (S)-1-Pyrroline-5-carboxylate_C5H7NO2  (mitochondria)
   Genes: g132598 or g179947

Genes: g52149, g181275, g208879, g136532, g36398, g57044, g124391, g132598, g179947